# MKT1-PBP1 translation regulation complex
Organism: Saccharomyces cerevisiae S288C
Complex Portal accession: CPX-1295

Translational regulation complex which modulates levels of the HO endonucease in the mother cells of budding yeast, enabling the cells to switch mating types. The mechanism is unclear but the nuclease activity activity of MKT1 appears to be equired for the function.

Gene Ontology: ribosome (GO:0005840); regulation of translation (GO:0006417); regulation of mating type switching (GO:0031494); endonuclease activity (GO:0004519)

Components:
1. MKT1 (Post-transcriptional regulator MKT1, UniProt P40850)
2. PBP1 (PAB1-binding protein 1, UniProt P53297)

Evidence: physical interaction evidence used in manual assertion (ECO:0000353); intact:EBI-16417041